Protein lipoylation via exogenous pathway in Yersinia pseudotuberculosis serotype I (strain IP32953)

Class: Protein modification

Sub-pathway: protein N(6)-(lipoyl)lysine from lipoate
Step 1 of 2: Lipoate-protein ligase A, gene lplA (YPTB2322), UniProt Q66A10, EC 6.3.1.20
  L-lysyl-[lipoyl-carrier protein] + (R)-lipoate + ATP = N(6)-[(R)-lipoyl]-L-lysyl-[lipoyl-carrier protein] + AMP + diphosphate + H(+) [RHEA:49288]
  Location: Cytoplasm
  Evidence for the pathway: by sequence model
Step 2 of 2: Lipoate-protein ligase A, gene lplA (YPTB2322), UniProt Q66A10, EC 6.3.1.20
  L-lysyl-[lipoyl-carrier protein] + (R)-lipoate + ATP = N(6)-[(R)-lipoyl]-L-lysyl-[lipoyl-carrier protein] + AMP + diphosphate + H(+) [RHEA:49288]
  Location: Cytoplasm
  Function: Catalyzes both the ATP-dependent activation of exogenously supplied lipoate to lipoyl-AMP and the transfer of the activated lipoyl onto the lipoyl domains of lipoate-dependent enzymes.
  Evidence for the pathway: by sequence model
